AT4G01130, GDSL esterase/lipase (Arabidopsis thaliana)
======================================================

Lipid-related gene in the LIPID MAPS Proteome Database (LMP010307). Gene ID 828207. UniProt Q9M153.

Synonyms: F2N1.17; F2N1_17
Alternate names: GDSL esterase/lipase
EC Number: 3.1.1.-
Similarity: Belongs to the 'GDSL' lipolytic enzyme family. {ECO:0000305}.
Subcellular Location: Secreted {ECO:0000305}.
GO function: hydrolase activity, acting on ester bonds (IEA)
GO process: lipid catabolic process (IEA)
GO component: extracellular region (IEA)
Domains: Lipase, GDSL